A mathematical model (Mus musculus)

Compartments: default (size 1) GO:0005829; nucleus (size 1) GO:0005634

Species
- IKBA: symbol s121; gene; in nucleus; initial 0; fixed; UniProt Q9Z1E3 Nfkbia
- sa13_degraded: symbol s122; degraded; in default; initial 0; fixed
- sa12_degraded: symbol s124; degraded; in default; initial 0; fixed
- mRNAIKBA: symbol s125; rna; in default; initial 0; Ensembl ENSMUST00000021413
- A20 [nucleus]: symbol s126; gene; initial 0; fixed; UniProt Q60769 Tnfaip3
- mRNAA20: symbol s127; rna; in default; initial 0; Ensembl ENSMUST00000019997
- A20 [default]: symbol s128; protein; initial 0; UniProt Q60769 Tnfaip3
- sa444_degraded: symbol s129; degraded; in default; initial 0; fixed
- IKKi: symbol s130; protein; in default; initial 0; UniProt Q60680 Chuk; UniProt O88351 Ikbkb; UniProt O88522 Ikbkg
- sa19_degraded: symbol s131; degraded; in default; initial 0; fixed
- IKKa: symbol s132; protein; in default; initial 0; UniProt O88351 Ikbkb; UniProt Q60680 Chuk; UniProt O88522 Ikbkg
- IKKn: symbol s133; protein; in default; initial 0; UniProt Q60680 Chuk; UniProt O88351 Ikbkb; UniProt O88522 Ikbkg
- sa20_degraded: symbol s134; degraded; in default; initial 0; fixed
- NFkB:IkB_alpha: symbol s135; complex; in default; initial 0.06; UniProt P25799 Nfkb1; UniProt Q9Z1E3 Nfkbia
- IKKa/IKBa: symbol s139; complex; in default; initial 0; UniProt Q9Z1E3 Nfkbia; UniProt Q60680 Chuk; UniProt O88351 Ikbkb; UniProt O88522 Ikbkg
- IKK: symbol s150; gene; in nucleus; initial 0; fixed; UniProt Q60680 Chuk; UniProt O88351 Ikbkb; UniProt O88522 Ikbkg
- NFkB/Ikb_alpha/IKKa: symbol s152; complex; in default; initial 0; UniProt P25799 Nfkb1; UniProt Q9Z1E3 Nfkbia; UniProt Q60680 Chuk; UniProt O88351 Ikbkb; UniProt O88522 Ikbkg
- sa96_degraded: symbol s153; degraded; in default; initial 0; fixed
- sa97_degraded: symbol s154; degraded; in default; initial 0; fixed
- NFkB/IkB_alpha: symbol s159; complex; in nucleus; initial 0; UniProt P25799 Nfkb1; UniProt Q9Z1E3 Nfkbia
- IkB_alpha [default]: symbol s160; protein; initial 0; UniProt Q9Z1E3 Nfkbia
- NFkB [default]: symbol s161; complex; initial 0; UniProt P25799 Nfkb1
- NFkB [nucleus]: symbol s164; complex; initial 0; UniProt P25799 Nfkb1
- IkB_alpha [nucleus]: symbol s167; protein; initial 0; UniProt Q9Z1E3 Nfkbia

Reactions
1. re44 (transcriptional activation): IKBA => mRNAIKBA
   catalyst: NFkB [nucleus]
   rate = k26 * s164
   GO:0006406
2. re45: mRNAIKBA => sa12_degraded
   rate = k27 * s125
   GO:0006402
3. re46: IkB_alpha [default] => sa13_degraded
   rate = k21 * s160
   GO:0030163
4. re47 (translational activation): mRNAIKBA => IkB_alpha [default] + mRNAIKBA
   rate = k22 * s125
   GO:0006412
5. re48 (transcriptional activation): A20 [nucleus] => mRNAA20
   catalyst: NFkB [nucleus]
   rate = k19 + k20 * s164
   GO:0006406
6. re49: IKKn => IKKa (active)
   rate = k1 * s133
7. re52: NFkB:IkB_alpha => NFkB [default]
   catalyst: IKKa
   rate = k12 * s135
   GO:0043241
8. re53: IKKn => sa19_degraded
   rate = k2 * s133
   GO:0030163
9. re56: IKKa (active) => sa20_degraded
   rate = k6 * s132
   GO:0030163
10. re57: IKKa/IKBa => IKKa (active)
   rate = k8 * s139
   GO:0043241
11. re58 (heterodimer association): IKKa (active) + NFkB:IkB_alpha => NFkB/Ikb_alpha/IKKa
   rate = k9 * s132 * s135
   GO:0006461
12. re59 (dissociation): NFkB/Ikb_alpha/IKKa => NFkB [default] + IKKa (active)
   rate = k10 * s152
   GO:0043241
13. re60: IKKi => sa444_degraded
   rate = k11 * s130
   GO:0030163
14. re61 (translational activation): mRNAA20 => A20 [default] + mRNAA20
   rate = k16 * s127
   GO:0006412
15. re63: IKKa (active) => IKKi
   catalyst: A20 [default]
   rate = k5 * s132 + k4 * s132 * s128
16. re64 (transcriptional activation): IKK => IKKn
   rate = k3
17. re65 (heterodimer association): IkB_alpha [default] + NFkB [default] => NFkB:IkB_alpha
   rate = kf13 * s161 * s160 - kr13 * s135
   GO:0006461
18. re66 (heterodimer association): IkB_alpha [default] + IKKa (active) => IKKa/IKBa
   rate = k7 * s132 * s160
   GO:0006461
19. re67 (transport): NFkB [default] => 5 NFkB [nucleus]
   rate = kf15 * s161 - kr15 * s164
20. re68 (transport): 5 NFkB/IkB_alpha => NFkB:IkB_alpha
   rate = kf28 * s159 - kr28 * s135
21. re69 (heterodimer association): NFkB [nucleus] + IkB_alpha [nucleus] => NFkB/IkB_alpha
   rate = kf14 * s164 * s167 - kr14 * s159
   GO:0006461
22. re70: mRNAA20 => sa96_degraded
   rate = k17 * s127
   GO:0006402
23. re71: A20 [default] => sa97_degraded
   rate = k18 * s128
   GO:0030163
24. re72 (transport): IkB_alpha [default] => 5 IkB_alpha [nucleus]
   rate = kf23 * s160 - kr23 * s167

Parameters
k1 = 0.0025; k2 = 0.000125; k3 = 2.5e-06; k4 = 0.1; k5 = 0.0015; k6 = 0.000125; k7 = 0.2; k8 = 0.1; k9 = 1; k10 = 0.1; k11 = 0.000125; k12 = 2e-05
kf13 = 18.4; kr13 = 0; kf14 = 18.4; kr14 = 0; kf15 = 0.0025; kr15 = 0; k16 = 0.5; k17 = 0.0004; k18 = 0.0003; k20 = 5e-07; k19 = 0; k21 = 0.0001
k22 = 0.5; kf23 = 0.001; kr23 = 0.0005; k27 = 0.0004; kf28 = 0.01; kr28 = 0; k26 = 5e-07

This is Radulescu2008_NFkB_hierarchy_M_14_25_28_Lipniacky (BioModels BIOMD0000000226).

Organism: Mus musculus
Publication: PMID 18854041
Annotated as: KEGG mmu04660, GO:0007249

NFkB model M(14,25,28) - Lipniacky's NFkB model
This is a model of NFkB pathway functioning from hierarchy of models of decreasing complexity, created to demonstrate application of model reduction methods proposed in
This a model from the article:
Robust simplifications of multiscale biochemical networks.
Radulescu O, Gorban A., Zinovyev A., Lilienbaum. A. BMC Syst Biol2008:2:86 18854041,
Abstract:
BACKGROUND: Cellular processes such as metabolism, decision making in development and differentiation, signalling, etc., can be modeled as large networks of biochemical reactions. In order to understand the functioning of these systems, there is a strong need for general model reduction techniques allowing to simplify models without loosing their main properties. In systems biology we also need to compare models or to couple them as parts of larger models. In these situations reduction to a common level of complexity is needed. RESULTS: We propose a systematic treatment of model reduction of multiscale biochemical networks. First, we consider linear kinetic models, which appear as "pseudo-monomolecular" subsystems of multiscale nonlinear reaction networks. For such linear models, we propose a reduction algorithm which is based on a generalized theory of the limiting step that we have developed in 1. Second, for non-linear systems we develop an algorithm based on dominant solutions of quasi-stationarity equations. For oscillating systems, quasi-stationarity and averaging are combined to eliminate time scales much faster and much slower than the period of the oscillations. In all cases, we obtain robust simplifications and also identify the critical parameters of the model. The methods are demonstrated for simple examples and for a more complex model of NF-kappaB pathway. CONCLUSION: Our approach allows critical parameter identification and produces hierarchies of models. Hierarchical modeling is important in "middle-out" approaches when there is need to zoom in and out several levels of complexity. Critical parameter identification is an important issue in systems biology with potential applications to biological control and therapeutics. Our approach also deals naturally with the presence of multiple time scales, which is a general property of systems biology models.
This model is originally proposed by Lipniacki 2004 (Lipniacki T, Paszek P, Brasier AR, Luxon B, Kimmel M.(2004). Mathematical model of NF-kappaB regulatory module. J. Theor. Biol. 228 (2): 195-215. 15094015
The models are provided in CellDesigner v3.5 format. The name of the model M(x,y,z) should be deciphered as following:
x - number of species y - number of reactions z - number of parameters
Simulation protocol: The model can be simulated in CellDesigner directly, or in any simulator supporting events. The simulation period should be set up in 20 hours (t=72000 sec). This model reproduces Figure 3b (M(14,25,28)) of the publication.
For additional information please contact Andrei.Zinovyev at curie.fr